# Isovaleryl-CoA dehydrogenase, mitochondrial (IVD, UniProt Q9SWG0)

Organism: Arabidopsis thaliana
EC: 1.3.8.4

## Function
Involved in degradation of the branched-chain amino acids, phytol and lysine for the supply of carbon and electrons to the ETF/ETFQO complex during dark-induced sugar starvation.

## Reactions catalysed
2-Methylpropanal + FAD + Hydrogen Ion => FADH + Methacrylyl-CoA